Candidate Homo sapiens genes, from OCR of the figure and alias matching: CGA, FAS, HMGCR, ACOX1, HMGCS2, APOB, SIRT1

Caption: Illustration of MEHHs’ phenolic acids regulating lipid metabolism pathways. The arrow (→) indicates enhancement, while the barred line (┤) signifies inhibition. Lipid metabolism, a complex process, involves the synthesis, cleavage, transport, and storage of fats in living organisms. It includes the β-oxidation of fatty acids, cholesterol production, and lipoprotein metabolism, all finely regulated by hormones such as insulin and glucagon. These are crucial for maintaining energy balance, cellular structure, and function. The dysregulation of these pathways can lead to obesity, non-alcoholic fatty liver disease, and other metabolic disorders
Paper: Research Progress on the Mechanism for Improving Glucose and Lipid Metabolism Disorders Using Phenolic Acid Components from Medicinal and Edible Homologous Plants. Miao Sun, et al. Molecules. 2024 Oct;29(20). PMC11510019, F3
Pathway figure: Illustration of MEHHs’ phenolic acids regulating lipid metabolism pathways
